L-Fuculose (cpd01186) in ModelSEED biochemistry

formula C6H12O5, charge 0, mass 164.0; SMILES C[C@H](O)[C@@H](O)[C@@H](O)C(=O)CO; InChIKey QZNPNKJXABGCRC-LFRDXLMFSA-N

Synonyms: 6-Deoxy-L-tagatose; 6-deoxy-L-lyxo-hex-2-ulose; 6-deoxy-L-tagatose; fuculose

KEGG C01721; MetaCyc L-FUCULOSE; ChEBI 17617; BiGG fcl__L

Formed in:
- L-Fucose <=> L-Fuculose (rxn02263, EC 5.3.1.25, 5.3.1.3)
- H2O [inside] + ATP [inside] + L-Fuculose [outside] => ADP [inside] + Phosphate [inside] + H+ [inside] + L-Fuculose [inside] (rxn18461, EC 3.6.3.17)
- L-Fuculose [outside] <=> L-Fuculose [inside] (rxn29474)
- H+ [outside] + L-Fuculose [outside] <=> H+ [inside] + L-Fuculose [inside] (rxn29647)
- alpha-L-fucopyranose <=> L-Fuculose (rxn48181, EC 5.3.1.25)
Consumed in:
- ATP + L-Fuculose <=> ADP + H+ + L-Fuculose1-phosphate (rxn02319, EC 2.7.1.51)